# ME2
Organism: Homo sapiens

Complexes listed under this subunit:
1. ME2 x4 [PDB; PDB:7bsk, PDB:7xdg, PDB:1pj3, PDB:1qr6, PDB:7bsj, PDB:1efk, PDB:9ayi, PDB:1pj4]